One subsystem of iECSE_1348, a genome-scale metabolic model of Escherichia coli SE11: 4 reactions and 4 genes.

- 2 Glyoxylate + H+ → 2-Hydroxy-3-oxopropanoate + CO2 in the cytosol. Glyoxalate carboligase (EC 4.1.1.47), encoded by ECSE_0533.
- ATP + (R)-Glycerate → 3-Phospho-D-glycerate + ADP + H+ in the cytosol. Glycerate kinase (EC 2.7.1.31), encoded by ECSE_0539.
- Glyoxylate + H+ + NADH → Glycolate + NAD+ in the cytosol. Glycolate dehydrogenase (NAD) (EC 1.1.1.79, 1.1.1.26, 1.1.1.29), encoded by ECSE_3826 or ECSE_1095.
- Glyoxylate + H+ + NADPH → Glycolate + NADP+ in the cytosol. Glycolate dehydrogenase (NADP) (EC 1.1.1.79), encoded by ECSE_1095 or ECSE_3826.

Genes: ECSE_0533, ECSE_0539, ECSE_3826, ECSE_1095

Subsystem: Glyoxylate Metabolism